Reaction: 1-tetradecanoyl-2-octadecanoyl-sn-glycerol-3-phosphate (MNXM1093516) + CoA (MNXM727276) = octadecanoyl-CoA (MNXM1104352) + 1-tetradecanoyl-sn-glycerol 3-phosphate (MNXM1371573)
Not balanced or not checked.
Compounds:
- 1-tetradecanoyl-2-octadecanoyl-sn-glycerol-3-phosphate (MNXM1093516; biggM:pa140180)
- CoA (MNXM727276; chebi:57287), C21H32N7O16P3S, charge -4, SMILES CC(C)(COP(=O)([O-])OP(=O)([O-])OC[C@H]1O[C@@H](N2C=NC3=C2N=CN=C3N)[C@H](O)[C@@H]1OP(=O)([O-])[O-])[C@@H](O)C(=O)NCCC(=O)NCCS
- octadecanoyl-CoA (MNXM1104352; chebi:57394), C39H66N7O17P3S, charge -4, SMILES CCCCCCCCCCCCCCCCCC(=O)SCCNC(=O)CCNC(=O)[C@H](O)C(C)(C)COP(=O)([O-])OP(=O)([O-])OC[C@H]1O[C@@H](N2C=NC3=C2N=CN=C3N)[C@H](O)[C@@H]1OP(=O)([O-])[O-]
- 1-tetradecanoyl-sn-glycerol 3-phosphate (MNXM1371573; chebi:72683), C17H33O7P, charge -2, SMILES CCCCCCCCCCCCCC(=O)OC[C@@H](O)COP(=O)([O-])[O-]

The same reaction in each source database:
- BiGG: Coenzyme A + 1-tetradecanoyl-2-octadecanoyl-sn-glycerol-3-phosphate = 1-tetradecanoyl-sn-glycerol 3-phosphate + Octadecanoyl-coa

Names: 1-Tetradecanoyl-sn-glycerol-3-phosphate O-acyltransferase (C18:0) (CoA Substrate)

Source identifiers: BiGG AGPATCOA_MYRS_STC_c
MetaNetX MNXR154486
